CMP-3-deoxy-D-manno-octulosonate biosynthesis in Myxococcus xanthus (strain DK1622)

Class: Nucleotide-sugar biosynthesis

Sub-pathway: CMP-3-deoxy-D-manno-octulosonate from 3-deoxy-D-manno-octulosonate and CTP
Step 1 of 1: 3-deoxy-manno-octulosonate cytidylyltransferase, gene kdsB (MXAN_1100), UniProt Q1DDB3, EC 2.7.7.38
  3-deoxy-alpha-D-manno-oct-2-ulosonate + CTP = CMP-3-deoxy-beta-D-manno-octulosonate + diphosphate [RHEA:23448]
  Location: Cytoplasm
  Evidence for the pathway: by sequence model
